High-throughput cluster 280
Organism: Saccharomyces cerevisiae S288C
Source: YHTP2008, clusters from affinity purification and mass spectrometry

Subunits:
- PEX14
- PEX17

Related known complex: Pex17p-Pex14p-Pex13p complex (Docking complex) 